Ligand: SRI22141
Type: synthetic organic

Targets:
1. δ receptor [OPRD1] (agonist; pEC50 8.9; human; PMID 31201990)
2. δ receptor [OPRD1] (agonist; pKi 8.3; human; PMID 31201990)
3. μ receptor [OPRM1] (agonist; pKi 7.7; human; PMID 31201990)
4. μ receptor [OPRM1] (agonist; pEC50 9.7; human; PMID 31201990)